Arabinose in an organism that the file does not name
Subsystem of OptFlux repository model iBif452, a genome-scale metabolic model of an organism that the file does not name. It holds 4 reactions and 13 genes.

1. L-arabinose transport via proton symport (periplasm) (ARBt2rpp)
   H+ [extraorganism] + L-Arabinose_C5H10O5 [extraorganism] <-> H+ [cytosol] + L-Arabinose_C5H10O5 [cytosol]
   Genes: BIFADO_01466 and BIFADO_00904 and BIFADO_00252 and BIFADO_01276 and BIFADO_02235 and BIFADO_01905 and BIFADO_01454 and BIFADO_00636

2. L-arabinose isomerase (ARAI), EC 5.3.1.4, 5.3.1.5
   L-Arabinose_C5H10O5 <-> L-Ribulose_C5H10O5  (cytosol)
   Genes: BIFADO_01579

3. L-arabinose transport via ABC system (periplasm) (ARBabcpp), EC 3.6.3.17
   ATP_C10H16N5O13P3 [cytosol] + H2O_H2O [cytosol] + L-Arabinose_C5H10O5 [extraorganism] -> ADP_C10H15N5O10P2 [cytosol] + H+ [cytosol] + Phosphate_H3O4P [cytosol] + L-Arabinose_C5H10O5 [cytosol]
   Genes: BIFADO_01506 and BIFADO_01507 and BIFADO_01508

4. L-ribulose-phosphate 4-epimerase (RBP4E), EC 5.1.3.4
   L-Ribulose 5-phosphate_C5H9O8P <-> D-Xylulose 5-phosphate_C5H11O8P  (cytosol)
   Genes: BIFADO_01580

Genes: BIFADO_01466, BIFADO_00904, BIFADO_00252, BIFADO_01276, BIFADO_02235, BIFADO_01905, BIFADO_01454, BIFADO_00636, BIFADO_01506, BIFADO_01507, BIFADO_01508, BIFADO_01579, BIFADO_01580